Organism: Bacillus anthracis

Sub-pathway: heme O from protoheme
Step 1 of 1: Protoheme IX farnesyltransferase, gene ctaB (BA_4155), UniProt Q81MT8, EC 2.5.1.141
  heme b + (2E,6E)-farnesyl diphosphate + H2O = Fe(II)-heme o + diphosphate [RHEA:28070]
  Location: Cell membrane; Multi-pass membrane protein
  Function: Converts heme B (protoheme IX) to heme O by substitution of the vinyl group on carbon 2 of heme B porphyrin ring with a hydroxyethyl farnesyl side group.
  Evidence for the pathway: by sequence model

Pathway: heme O biosynthesis (porphyrin-containing compound metabolism) in Bacillus anthracis.
